RHEA:26534: 3-hydroxypropionyl-CoA synthase

Enzyme classification: EC 6.2.1.36, 3-hydroxypropionyl-CoA synthase
Equation: 3-hydroxypropanoate + ATP + CoA = 3-hydroxypropanoyl-CoA + AMP + diphosphate
Left side:
- 3-hydroxypropanoate [3-hydroxypropionate]: CHEBI:16510; formula C3H5O3, charge -1; SMILES O=C([O-])CCO
- ATP [ATP(4−)]: CHEBI:30616; formula C10H12N5O13P3, charge -4; SMILES Nc1ncnc2c1ncn2[C@@H]1O[C@H](COP(=O)([O-])OP(=O)([O-])OP(=O)([O-])[O-])[C@@H](O)[C@H]1O
- CoA [coenzyme A(4−)]: CHEBI:57287; formula C21H32N7O16P3S, charge -4; SMILES CC(C)(COP(=O)([O-])OP(=O)([O-])OC[C@H]1O[C@@H](n2cnc3c(N)ncnc32)[C@H](O)[C@@H]1OP(=O)([O-])[O-])[C@@H](O)C(=O)NCCC(=O)NCCS
Right side:
- 3-hydroxypropanoyl-CoA [3-hydroxypropanoyl-CoA(4−)]: CHEBI:58528; formula C24H36N7O18P3S, charge -4; SMILES CC(C)(COP(=O)([O-])OP(=O)([O-])OC[C@H]1O[C@@H](n2cnc3c(N)ncnc32)[C@H](O)[C@@H]1OP(=O)([O-])[O-])[C@@H](O)C(=O)NCCC(=O)NCCSC(=O)CCO
- AMP [adenosine 5'-monophosphate(2−)]: CHEBI:456215; formula C10H12N5O7P, charge -2; SMILES Nc1ncnc2c1ncn2[C@@H]1O[C@H](COP(=O)([O-])[O-])[C@@H](O)[C@H]1O
- diphosphate [diphosphate(3−)]: CHEBI:33019; formula HO7P2, charge -3; SMILES O=P([O-])([O-])OP(=O)([O-])O
Reaction SMILES (left to right): O=C([O-])CCO.NC1=NC=NC2=C1N=CN2[C@@H]1O[C@H](COP(=O)([O-])OP(=O)([O-])OP(=O)([O-])[O-])[C@@H](O)[C@H]1O.CC(C)(COP(=O)([O-])OP(=O)([O-])OC[C@H]1O[C@@H](N2C=NC3=C2N=CN=C3N)[C@H](O)[C@@H]1OP(=O)([O-])[O-])[C@@H](O)C(=O)NCCC(=O)NCCS>>CC(C)(COP(=O)([O-])OP(=O)([O-])OC[C@H]1O[C@@H](N2C=NC3=C2N=CN=C3N)[C@H](O)[C@@H]1OP(=O)([O-])[O-])[C@@H](O)C(=O)NCCC(=O)NCCSC(=O)CCO.NC1=NC=NC2=C1N=CN2[C@@H]1O[C@H](COP(=O)([O-])[O-])[C@@H](O)[C@H]1O.O=P([O-])([O-])OP(=O)([O-])O
Status: approved, chemically balanced.
Gene Ontology function: GO:0043955 3-hydroxypropionyl-CoA synthetase activity
Cross-references: MetaCyc RXN-9086; KEGG R09286
Specific form of: a carboxylate + ATP + CoA = an acyl-CoA + AMP + diphosphate (RHEA:24336)

Enzymes curated in Swiss-Prot (2 proteins, 2 organisms):
- Metallosphaera sedula (strain ATCC 51363 / DSM 5348 / JCM 9185 / NBRC 15509 / TH2): Msed_1456, 3-hydroxypropionyl-coenzyme A synthetase (A4YGR1; experimental; PMID:18165310)
- Sulfurisphaera tokodaii (strain DSM 16993 / JCM 10545 / NBRC 100140 / 7) (Sulfolobus tokodaii): STK_07830, 3-hydroxypropionyl-coenzyme A synthetase (Q973W5; experimental; PMID:18165310)

Literature: PMID:18165310, PMID:18079405
